Regulator: POU6F2 (POU class 6 homeobox 2)
Species: Homo sapiens
Database: CollecTRI2
Regulator class: DNA-binding transcription factor
Content: signed links from curated resources and from text mining of abstracts (ExTRI2); counts in brackets are statements of an increase or a decrease

Repressed targets (1):
- PRL (prolactin): ExTRI2; PMID 31692290

Targets with no sign in the literature, given a positive sign by the database's default rules (2):
- GNRH1 (gonadotropin releasing hormone 1): ExTRI2; PMID 37600690
- CDKN2A (cyclin dependent kinase inhibitor 2A): HTRI; PMID 19340300
